# Inorganic phosphate transporter PHO84 (PHO84, YML123C, UniProt P25297)

Organism: Saccharomyces cerevisiae S288C
Location: Membrane; Multi-pass membrane protein
General function: Involved in inorganic phosphate transmembrane transporter activity
Specific function: High-affinity transporter for external inorganic phosphate. Is not an essential protein, since a constitutive, low affinity pI transporter exists in yeast

## Metabolites
hydron

## Gene Ontology
Component: cell part; membrane; membrane part; intrinsic to membrane; integral to membrane
Function: phosphate transmembrane transporter activity; inorganic phosphate transmembrane transporter activity; transporter activity; transmembrane transporter activity; substrate-specific transmembrane transporter activity; ion transmembrane transporter activity; anion transmembrane transporter activity; inorganic anion transmembrane transporter activity
Process: ion transport; anion transport; inorganic anion transport; phosphate transport; transmembrane transport; establishment of localization; transport

## References
PMID 2038328, PMID 9169872, PMID 14562106, PMID 12872131, PMID 17330950, PMID 17563356, PMID 18407956